sav1 (ZFIN:ZDB-GENE-040912-28)
GO-CAM causal activity model. Organism: Danio rerio.

Annotated activities:
- sav1 acts causally upstream of or within cilium assembly [PMID 25367221]